HAT22 regulon
Arabidopsis thaliana, AGRIS AtRegNet

Regulator gene: AT4G37790, Homeobox-leucine zipper protein family

Targets (2):
- AT3G23090, TPX2 (targeting protein for Xklp2) protein family: direct, Taylor-Teeples et al. 2014, PMID 25533953
- AT5G60720, electron transporter, putative (Protein of unknown function, DUF547): direct, Taylor-Teeples et al. 2014, PMID 25533953
